SynGO synapse annotation of Snx27
Organism: Mus musculus
Type: Gene Ontology causal activity model
Rationale: Fig 7A: Immunoprecipitation studies indicate that NR2C coprecipitates with SNX27. Fig 7B: Immunocytochemistry in primary cerebellar neurons shows that SNX27 colocalises with NR2C. Fig 8A: Immunoblot analysis shows that the level of NR2C was increased by about 35 to 40% in the SNX27-/- brain compared to the wild-type brain. Fig 8B: Real-time PCR demonstrated that the mRNA levels of NR2C transcripts in brain tissues from wild-type and knockout mice were not significantly different. Fig 8D: Primary cortical neurons from SNX27+/+ and SNX27-/- mice were transfected with Myc-NR2C and pulse-chased with the anti-Myc antibody for various periods. 85% more NR2C was endocytosed in SNX27+/+ than in SNX27-/- neurons as evidenced by the greater number of internalized NR2C (red puncta) in SNX27+/+ neurons at 5 and 15 min after pulse-chase than in wild-type neurons.. Experimental description: Generation of SNX27-/- mice was performed as described in PMID: 15363411.

Annotated activities:
1. activity of Snx27 [cell-based assay, confocal microscopy, immunodetection assay, knockout: PMID 21300787]
   part of: regulation of postsynaptic membrane neurotransmitter receptor levels (occurs in cerebral cortex) [PMID 21300787]

Gene products: Snx27